Reactions with no subsystem in Escherichia coli O55:H7 str. CB9615
Subsystem of iG2583_1286, a genome-scale metabolic model of Escherichia coli O55:H7 str. CB9615. It holds 12 reactions and 11 genes.

1. 6 deoxy 5 ketofructose 1 phosphate synthase 2 (from fdp), EC 2.2.1.11
   D-Fructose 1,6-bisphosphate + Methylglyoxal => 6-deoxy-5-ketofructose 1-phosphate + Glyceraldehyde 3-phosphate  (cytosol)
   Genes: fbp2

2. Nucleoside-triphosphatase (UTP), EC 3.6.1.39, 3.6.1.5, 3.1.3.2, 3.6.1.15
   H2O + UTP => H+ + Phosphate + UDP  (cytosol)
   Genes: ntpd2 or ntpd

3. Beta-fructofuranosidase, EC 3.2.1.26
   H2O + Sucrose 6-phosphate => D-Fructose + D-Glucose 6-phosphate  (cytosol)
   Genes: G2583_2896

4. Glucosyltransferase III (LPS core synthesis)
   Glucosyl-galactosyl-glucosyl-inner core oligosaccharide lipid A + UDPglucose => Glucosyl-glucosyl-galactosyl-glucosyl-inner core oligosaccharide lipid A + H+ + UDP  (cytosol)
   Genes: rfaJ

5. URFGTT, EC 2.1.1.163, 2.1.1.201
   2-Octaprenyl-6-methoxy-1,4-benzoquinone + S-Adenosyl-L-methionine => 2-Octaprenyl-3-methyl-6-methoxy-1,4-benzoquinone + S-Adenosyl-L-homocysteine + H+  (cytosol)
   Genes: ubiE

6. Raffinose hydrolyzing enzyme, EC 3.2.1.26
   H2O + Raffinose C18H32O16 => D-Fructose + Melibiose  (cytosol)
   Genes: G2583_2896

7. UDP-N-acetylglucosamine 4-epimerase, EC 5.1.3.7, 5.1.3.2
   UDP-N-acetyl-D-glucosamine => UDP-N-acetyl-D-galactosamine  (cytosol)
   Genes: gne

8. (S)-Malate:(acceptor) oxidoreductase, EC 1.1.5.4
   FAD + L-Malate => FADH2 + Oxaloacetate  (cytosol)
   Genes: mqo

9. S-adenosylmethione:2-demethylmenaquinone methyltransferase
   2-Demethylmenaquinone 8 + S-Adenosyl-L-methionine => S-Adenosyl-L-homocysteine + H+ + Menaquinone 8  (cytosol)
   Genes: ubiE

10. L-sorbosone dehydrogenase
   NADP+ + D-Sorbitol 6-phosphate => H+ + NADPH + Sorbose 1-phosphate  (cytosol)
   Genes: sorE

11. UDP-N-acetylglucosamine 4-epimerase, EC 5.1.3.7, 5.1.3.2
   UDP-N-acetyl-D-glucosamine => UDP-N-acetyl-D-galactosamine  (cytosol)
   Genes: gne

12. 2,3-dehydroadipyl-CoA hydratase, EC 4.2.1.17
   2,3-dehydroadipyl-CoA + H2O => (3S)-3-Hydroxyadipyl-CoA  (cytosol)
   Genes: fadB or fadJ

Genes: fbp2, ntpd2, ntpd, G2583_2896, rfaJ, ubiE, gne, mqo, sorE, fadB, fadJ